MNXR99579: Ferrioxamine G exchange

Reaction: Ferrioxamine-G [side 1] = Ferrioxamine-G [side 2]
Mass and charge balanced. Transport between compartments.
Compounds:
- Ferrioxamine-G (MNXM146393; biggM:feroxG)

The same reaction in each source database:
- BiGG EX_feroxG_e (Ferrioxamine G exchange): Ferrioxamine-G [model boundary] = Ferrioxamine-G [extracellular]
- BiGG FEROXGtex (Ferrioxamine G transport via diffusion extracellular to periplasm): Ferrioxamine-G [periplasm] = Ferrioxamine-G [extracellular]
- BiGG FEROXGtpp (Ferrioxamine G facilitated transport periplasm): Ferrioxamine-G [cytosol] = Ferrioxamine-G [periplasm]
